# POLDIP3
Organism: Homo sapiens
Identifier: Q9BY77
Protein name: Polymerase delta-interacting protein 3

Regulation collected from pathway and interaction resources:
1. RPS6KB1 (Ribosomal protein S6 kinase beta-1) acts on POLDIP3 [BEL-Large-Corpus, HINT, HPRD, InnateDB, Lit-BM-17, PhosphoNetworks, PhosphoPoint, PhosphoSite, REACH, SIGNOR, dbPTM, iPTMnet, phosphoELM; PMID 15341740, 18423201, 16984396, 23317821]
2. ATM (Serine-protein kinase ATM) acts on POLDIP3 [SPIKE; PMID 17525332]
3. Signalling regulators without a cited paper, each acts on POLDIP3: CHEK1 [HPRD, PhosphoSite, iPTMnet]
4. AR (Androgen receptor) regulates transcription of POLDIP3 [HTRIdb; PMID 20610535]
5. Phosphorylation at Ser63 by CHEK1 [HPRD, PhosphoSite]
6. Phosphorylation at Ser383 by RPS6KB1 [BEL-Large-Corpus, KEA, PhosphoNetworks, PhosphoSite, REACH, SIGNOR, dbPTM, phosphoELM; PMID 15341740, 23317821]
7. Phosphorylation at Ser385 by RPS6KB1 [PhosphoSite, REACH, SIGNOR, dbPTM, phosphoELM; PMID 15341740, 23317821]
8. Binding partners, no direction known: EIF4A3 [HINT, InnateDB; PMID 18423201, 23084401]; POLD2 [HPRD, SPIKE; PMID 12522211, 16189514]

Intercellular roles and location: intracellular
NetPath pathways: Thymic stromal lymphopoietin (TSLP)